# DasR regulon

Organism: Arthrobacter sp. FB24
Source: RegPrecise 3
Regulator type: Transcription factor
Regulation mode: repressor
Size: 8 genes in 5 operons
Method: comparative genomics reconstruction; positions are relative to the first gene's start codon

Regulated operons:
Operon nagE_A-dasR
  Sites: ACTGGTTATAACCAGT at -187 (score 4.7); AGTGGACATGTCCAAA at -72 (score 4.2)
  nagE_A (Arth_3516): PTS system N-acetylglucosamine-specific EIIA component
  dasR (Arth_3517): Transcriptional regulator of N-Acetylglucosamine utilization, GntR family
Operon nagE_B
  Sites: ACTGGTTATAACCAGT at -122 (score 4.7); AGTGGACATGTCCAAA at -7 (score 4.2)
  nagE_B (Arth_3515): PTS system N-acetylglucosamine-specific EIIB component
Operon ptsH
  Site: GCAGGTCTAGACCACC at -116 (score 5)
  ptsH (Arth_2214): Phosphotransferase system, phosphocarrier protein HPr
Operon dasR
  Site: GGTGGTCTAGACCTGC at -66 (score 5)
  dasR (Arth_2213): Transcriptional regulator of N-Acetylglucosamine utilization, GntR family
Operon nagE-nagA-nagB
  Sites: TTTGGACATGTCCACT at -195 (score 4.2); ACTGGTTATAACCAGT at -80 (score 4.7)
  nagE (Arth_3514): N-acetylglucosamine-specific phosphotransferase system IIC component
  nagA (Arth_3513): N-acetylglucosamine-6-phosphate deacetylase
  nagB (Arth_3512): Glucosamine-6-phosphate deaminase (EC 3.5.99.6)

Biological process: N-acetylglucosamine utilization
Effector: Glucosamine-6-phosphate
Regulator family: GntR/Others
Regulator locus tag: Arth_3517, Arth_2213
Regulog: DasR - Micrococcineae
